4-hydroxyestradiol
Mesocricetus auratus, Comparative Toxicogenomics Database, MeSH C014036

4-hydroxyestradiol results in increased mutagenesis of gene:
- HPRT1 (PMID 10728588)
